Relations of Homo sapiens ELOF1 in Comparative Toxicogenomics Database, through Pathway Commons

ELOF1 is affected by (-)-epigallocatechin 3-gallate [PMID 22079256]; Aflatoxin B2 alpha [PMID 30157460]; Copper [PMID 24690739]; Lactic Acid [PMID 30851411]; aristolochic acid A [PMID 33212167]; benzo[a]pyrene [PMID 27901495, 30157460]; benzo[e]pyrene [PMID 30157460]; bisphenol A [PMID 33376534]; cadmium atom [PMID 35301059]; disulfiram [PMID 24690739]; menadione [PMID 20044591]; methapyrilene [PMID 30157460]; ozone [PMID 35430440]; potassium chromate [PMID 22079256]; trichostatin A [PMID 28542535]; urethane [PMID 28818685]; valproic acid [PMID 21427059, 23179753].